yrvJ
Bacillus subtilis 168, DBTBS 4.1

Genes
Genes Synonyms Direction Genome position Function COG ID
yrvJ
+ 2818494..2820050 COG0860M

Operon evidence: Genome analysis
Reference: Wendrich TM & Marahiel MA (1997)

Promoters

No Data

Terminator

Terminator sequence Absolute position Position from stop codon Free energy [kcal/mol] Downstream of
AAAAAGCTGCCTTTTGGCAGCTTTTTTTATTTTGAA
     >>>>>>    <<<<<<
2820056..2820071
6..21
-12.0
yrvJ
